Pathway figure: Biological role of metabolic reprogramming in pancreatic cancer
Paper: The biological role of metabolic reprogramming in pancreatic cancer. Tatsunori Suzuki, et al. MedComm (2020). 2020 Dec;1(3):302-310. PMC8491225, F2
Automatic matches of the figure's words to Homo sapiens gene names (unchecked): GOT2, GLUD1, MDH1, ME1

Caption: Glutamine metabolism in PDAC cells. PDAC cells depend on the noncanonical Gln pathway for redox balance. Gln‐derived Glu is metabolized to Asp by GOT2. This Asp is transported into the cytoplasm and then metabolized to OAA by GOT1. This OAA is metabolized to malate and then pyruvate, increasing the NADPH/NADP+ ratio. This sustains the reduced GSH levels needed for redox balance. α‐KG, α‐ketoglutarate; Asp, aspartate; GOT1, aspartate aminotransferase 1; GOT2, aspartate aminotransferase 2; Glu, glutamate; GLUD1, glutamate dehydrogenase 1; GLS1, glutaminase 1; Gln, glutamine; GSH, glutathione; MDH1, malate dehydrogenase 1; ME1, malic enzyme 1; OAA, oxaloacetate; GSSG, oxidized glutathione; PDAC, pancreatic ductal adenocarcinoma
